HOU_RGA_DURING-FLOWER_DN
Arabidopsis thaliana, PlantGSEA

Down-regulated by RGA during flower development (Table S2 PubmedID:18502975)

Collection: Literature

Genes (384):
AT1G75880, AT5G03350, AT3G28980, NAC084, AT1G05540, MLP423, AT1G28610, AT3G50280, AT5G14700, AT3G12000, CYP83A1, PUM7, AT2G41950, UMAMIT12, PIMT2, AT1G56060, AT3G15280, AT1G23240, ALPHA DOX2, AT1G71140, CTF18, KRP2, AT3G55350, SAHH2, AT3G47590,
AMY1, PRF4, PCS1, CSLA10, ATA27, AT2G30320, AT2G24800, BGAL11, AT5G01015, CER4, AT4G02410, GA20OX1, AT4G28310, AT3G22240, GA20OX2, NAC100, DRT100, MLP328, BGLU40, CRK41, AGP25, IAMT1, SDG35, CSLC12, EXL4,
AT1G18280, EXPA9, VGDH2, CLC-C, AT2G34340, EXPA6, AT5G44400, CYP96A12, AT5G40880, AT1G55260, THI2.1, TSO2, BAM5, AT5G51030, AT5G07410, sks13, AT1G23250, AT5G39840, EXPB3, AT1G23520, CYP86C2, UMAMIT28, PUP1, AT5G61720, AT1G48750,
AT1G20823, TT7, AT5G48570, ESE3, SWEET7, CYS2, TLP8, UNE15, AT1G06990, CYCP4;1, XTH3, CYP708A3, GGR, UMAMIT29, ANNAT1, AT4G04460, AT2G40460, ADF10, AT1G35180, AGP24, JMT, AT5G06610, AT5G08480, DD46, XIC,
AT5G59845, AT5G59350, IRT3, TSA1, MAD2, FRA8, AT5G25400, AT1G20120, MYB28, AT1G63220, AT2G38905, GRP17, AT1G67750, AT1G13470, AT1G78460, AGP40, AT3G54800, GSTU20, PGSIP4, AT5G01870, AT2G47050, ABCG9, OCT1, PGA4, AT3G28830,
AT1G29140, TRM24, AT1G23570, BFN1, AT1G59860, sks10, AT2G36145, CYP86C4, BGAL8, OCT5, AT2G46140, AT4G29980, HHP2, AGP11, AT3G42570, GDH3, AOP1, STP9, sks4, AT1G04680, AT4G00880, AT2G37975, AAPT2, AT1G06000, AT1G23130,
CYP705A24, SULTR4;2, AT3G45680, AT5G14550, RNS3, AT1G23205, AT1G77310, KCS21, PXY, HA6, AT1G73570, AT3G28760, AT3G42850, AT2G33850, AT1G23670, PPT1, DHNAT2, AT5G50030, RGF8, DAF1, AT1G62045, AT3G02480, MEE55, EXPA15, AT4G30500,
MSH3, ADF7, AT4G36420, AT5G45880, FAO3, VGD1, AT5G15110, ACT4, AT1G59740, AT4G02250, AT5G53710, AT2G43310, AT3G48460, AGP6, AT5G02140, AT2G16750, ZIP1, AT4G11310, AT3G61820, AT5G45650, AT1G26710, APK3, AT2G18420, GDI, PAB3,
sks12, AT5G54970, AT5G09240, RR16, sks11, GRP19, AT3G62180, DMP2, AT5G53820, AT1G23600, AT2G19000, AT1G33700, AT3G15910, AT1G62450, TUB1, GRP14, AT3G28960, AT1G16500, AT5G09300, EXL6, SAH7, AT3G13610, STK, AT4G27720, Hsp70-2,
AT4G14815, SHV2, ESL1, AT1G54860, ENODL1, PS2, CYP96A15, LTP3, JAL23, AT1G18090, SLD2, AT3G21770, AOP3, BXL3, AT1G75900, AT4G32460, CHX19, AT1G54870, GA3OX1, KCS2, AT1G52680, PERK4, KCS13, AT1G07795, AT4G14695,
RECQ4A, AT3G15350, AT3G03170, AGP23, MKK4, AT1G10640, AT1G06250, AT2G39710, NIP5;1, NPSN11, AT3G51280, AT3G45210, AT1G23590, AT5G57150, AT2G32560, LON4, PROPEP4, GNA1, PROT1, BDG1, ANNAT4, AT3G07850, AT3G61160, AT1G53070, AT5G54400,
BSMT1, AT5G48210, EPS1, ELIP1, AT1G68330, AT1G48330, RALFL26, ENDO2, AT5G33370, AT3G12870, ty2, AT1G30020, APR1, TIP4;1, AT3G28750, AT3G52900, TET3, FLA7, FLA11, PCNA1, AT5G08540, TMT3, GRP20, LCR5, CYP98A8,
TET15, AT1G34770, AT1G24240, FLA16, GATA12, AT5G39220, AT4G08670, GILT, bHLH071, SDT, BGLU12, AT3G03430, WRKY46, AT1G72920, AT1G06260, AT4G00780, LEA, SAG13, AT2G38480, AT5G11420, VATG3, AT1G75920, ACA3, APL4, AT3G28810,
SKS6, ATCSLA09, SAUR68, CYP98A9, AT2G43230, MEF8S, PDLP2, AT5G08270, BCP1, AT5G19580, AT2G01610, AT1G12845, PAP17, ELP, AT4G27652, NDL2, GRP16, AT1G65900, GGPS2, AT5G38760, AT2G29790, NiaP, NF-YB7, AT5G40830, CHIA,
CYP79B2, MEE31, SRF1, AT3G14380, AT3G07820, AT1G07450, GPDHp, AT5G63060, RALFL9, AOX1B, FAF2, AT4G34360, CYP72A11, UPP, AGP15, AHP1, AT3G28790, AIR3, ENODL19, HSP23.6-MITO, CCH, AT1G19970, AT1G10770, AT3G01240, CB5-C,
AT1G17620, scpl20, AT2G38090, AT4G39790, AT5G49280, CYP71A13, AT3G01270, TPPE, AT1G49470
